A compound

Properties:
* Formula: C37H50O9
* Exact mass: 638.3455
* Mol weight: 638.79

Classification:
* Phytochemical compounds > Terpenoids > Diterpenoids (C20) > Daphnanes

The compound described above: Pimelea factor P2
KEGG compound C09161
Also called: Daphnopsis factor R1

Cross-references:
* CAS: 66107-37-7
* PubChem: 11353
* ChEBI: 8211
* KNApSAcK: C00003469
* NIKKAJI: J473.760A
